Reaction: (6S)-NADHX (MNXM1964) = (6R)-NADHX (MNXM5377)
Mass and charge balanced.

The same reaction in each source database:
- KEGG: (6R)-6beta-Hydroxy-1,4,5,6-tetrahydronicotinamide-adenine dinucleotide <=> (6S)-6beta-Hydroxy-1,4,5,6-tetrahydronicotinamide-adenine dinucleotide
- MetaCyc: (R)-NADHX => (S)-NADHX
- Rhea: (6R)-NADHX = (6S)-NADHX
- ModelSEED: (6R)-6-beta-hydroxy-1,4,5,6-tetrahydronicotinamide-adenine dinucleotide = (6S)-6-beta-Hydroxy-1,4,5,6-tetrahydronicotinamide-adenine dinucleotide

Names: (6R)-6beta-hydroxy-1,4,5,6-tetrahydronicotinamide-adenine-dinucleotide 6-epimerase; NAD(P)H-hydrate epimerase; RXN-12752.c
EC numbers: 5.1.99.-; 5.1.99.6 (NAD(P)H-hydrate epimerase)
Source identifiers: KEGG R10280, MetaCyc RXN-12752, Rhea 32215, ModelSEED rxn23155
MetaNetX MNXR113637
